TRNA-queuosine biosynthesis in Streptococcus pyogenes serotype M3 (strain ATCC BAA-595 / MGAS315)

Class: tRNA modification

Member: S-adenosylmethionine:tRNA ribosyltransferase-isomerase, gene queA (SpyM3_1066), UniProt P0DD76, EC 2.4.99.17
  7-aminomethyl-7-carbaguanosine(34) in tRNA + S-adenosyl-L-methionine = epoxyqueuosine(34) in tRNA + adenine + L-methionine + 2 H(+) [RHEA:32155]
  Location: Cytoplasm
  Evidence for the pathway: by sequence model
Member: Queuine tRNA-ribosyltransferase, gene tgt (SpyM3_0149), UniProt P0DF86, EC 2.4.2.29
  7-aminomethyl-7-carbaguanine + guanosine(34) in tRNA = 7-aminomethyl-7-carbaguanosine(34) in tRNA + guanine [RHEA:24104]
  Cofactors: Zn(2+)
  Evidence for the pathway: by sequence model
